Organism: Escherichia coli K-12 MG1655
EC: 7.1.1.3
Location: Cell inner membrane; Multi-pass membrane protein
General function: Involved in cytochrome-c oxidase activity
Specific function: Cytochrome o terminal oxidase complex is the component of the aerobic respiratory chain of E.coli that predominates when cells are grown at high aeration. This ubiquinol oxidase shows proton pump activity across the membrane in addition to the electron transfer

## Metabolites
Hydrogen ion; Oxygen; Ubiquinol-1; Ubiquinol-7; Ubiquinol-8; Ubiquinol-9; Ubiquinone-1; Ubiquinone-8; Water

## Gene Ontology
Component: cell part; integral to membrane; intrinsic to membrane; membrane part
Function: binding; catalytic activity; cation binding; electron carrier activity; heme binding; ion binding; iron ion binding; metal ion binding; oxidoreductase activity; oxidoreductase activity, acting on diphenols and related substances as donors; oxidoreductase activity, acting on diphenols and related substances as donors, oxygen as acceptor; transition metal ion binding
Process: aerobic respiration; cellular metabolic process; cellular respiration; energy derivation by oxidation of organic compounds; generation of precursor metabolites and energy; metabolic process; oxidation reduction

## References
PMID 11017202, PMID 9278503, PMID 2165491, PMID 2162835, PMID 2168206, PMID 15919996, PMID 16738553, PMID 9378723

Protein: Ubiquinol oxidase subunit 1 (cyoB, b0431, UniProt P0ABI8); also called Cytochrome o subunit 1, Cytochrome o ubiquinol oxidase subunit 1, Oxidase BO(3) subunit 1, Ubiquinol oxidase chain A, Ubiquinol oxidase polypeptide I